Organism: Homo sapiens

Regulation collected from pathway and interaction resources:
- Signalling regulators without a cited paper, each activates [this gene product]: PRKN [KEGG-MEDICUS]
- ESR1 (Estrogen receptor) regulates transcription of [this gene product] [HTRIdb; PMID 18414489]
- Binding partners, no direction known: VCP [HINT, IntAct, Lit-BM-17; PMID 18711132, 18775313, 22119785, 25078495, 29997244, 35271311, 18835813, 22350894, 22466964, 23665563, 26389662]

Intercellular roles and location: ecm, intracellular, transmembrane

Target: FAF2
Identifier: Q96CS3
Protein name: FAS-associated factor 2